Mfap5 (MGI:MGI:1354387)
Organism: Mus musculus
Type: Gene Ontology causal activity model

Annotated activities:
- Mfap5 has extracellular matrix constituent conferring elasticity [author statement supported by traceable reference: PMID 10848613]
- Mfap5 acts causally upstream of or within supramolecular fiber organization [direct assay: PMID 17099216]
Other statements:
- Mfap5 (located in extracellular matrix (part of fibroblast)) [direct assay: PMID 17099216]
- Mfap5 (located in microfibril) [author statement supported by traceable reference: PMID 10848613]